Pathway: GMP biosynthesis
Organism: Clostridium botulinum (strain Okra / Type B1)

Class: Purine metabolism

Sub-pathway: GMP from XMP (L-Gln route)
Step 1 of 1: GMP synthase [glutamine-hydrolyzing], gene guaA (CLD_1228), UniProt B1IFD1, EC 6.3.5.2
  XMP + L-glutamine + ATP + H2O = GMP + L-glutamate + AMP + diphosphate + 2 H(+) [RHEA:11680]
  Evidence for the pathway: by sequence model
